Organism: Bacillus subtilis 168
Source: SubtiWiki

Genes in order:
1. yusY/1 (BSU_32960): unknown
2. yusY (BSU_32970): unknown

Operon: yusY/1 to yusY operon
